# Hydrogenase-4 component E (hyfE, b2485, UniProt P0AEW1)

Organism: Escherichia coli K-12 MG1655
EC: 1.-.-.-
Location: Cell inner membrane; Multi-pass membrane protein
General function: Involved in oxidoreductase activity, acting on NADH or NADPH
Specific function: Specific function unknown

## Metabolites
Carbon dioxide; Formic acid; Hydrogen (gas); Hydrogen ion

## Gene Ontology
Function: catalytic activity; oxidoreductase activity; oxidoreductase activity, acting on NADH or NADPH
Process: ATP synthesis coupled electron transport; cellular metabolic process; electron transport chain; generation of precursor metabolites and energy; metabolic process; oxidation reduction; respiratory electron transport chain

## References
PMID 9278503, PMID 15919996, PMID 16738553, PMID 9205837